Organism: Homo sapiens

Causal relations, from stimulus to outcome:
- budesonide (chemical) up-regulates NR3C1 by chemical activation.
  Evidence (PMID 9753485; Homo sapiens; Crohn's Disease)
  Evidence (PMID 6958488; Homo sapiens; nasal polyposys)
  Evidence (PMID 11208622; Homo sapiens; ashma)
  Evidence (PMID 9657565; Homo sapiens; allergic rhinitis)
- budesonide (chemical) up-regulates the activity of NR3C1 by chemical activation.
  Evidence (PMID 9793625; in vitro): Mometasone furoate (MF, CAS 83919-23-7, Sch 32088), budesonide (BUD, CAS 51372-29-3), fluticasone propionate (FP, CAS 80474-14-2), and triamcinolone acetonide (TA, CAS-76-25-5) are corticosteroids. All of the test compounds had a higher affinity for the recombinant glucocorticoid receptor than the reference glucocorticoid receptor ligand, dexamethasone (DEX, CAS 50-02-2). All compounds showed greater potency than dexamethasone in stimulating transcription of a synthetic target gene regulated by a glucocorticoid response element.
- 3-isobutyl-1-methyl-7H-xanthine (small molecule) up-regulates CEBPB (indirect).
  Evidence (PMID 8754811; Homo sapiens): The differentiation of 3t3 preadipocytes into adipocytes is accompanied by a transient induction of c/ebpbeta and c/ebpdelta expression in response to treatment of the cells with methylisobutylxanthine (mix) and dexamethasone (dex), respectively
  Evidence (PMID 11279134; Homo sapiens): The differentiation of 3t3-l1 preadipocytes is regulated in part by a cascade of transcriptional events involving activation of the ccaat/enhancer-binding proteins (c/ebps) and peroxisome proliferator-activated receptor gamma (ppargamma) by dexamethasone (dex), 3-isobutyl-1-methylxanthine (mix), and insulin
- 3-isobutyl-1-methyl-7H-xanthine (small molecule) down-regulates the activity of PDE1C by chemical inhibition.
  Evidence (PMID 22014080; Homo sapiens): Until now, very few inhibitors of PDE1 were available for evaluating the contribution of PDE1 in tissue and cell function. Vinpocetine (Ahn et al., 1989) and 8-methoxymethyl-IBMX (Ahn et al., 1997) are common PDE1 inhibitors.
- 3-isobutyl-1-methyl-7H-xanthine (small molecule) down-regulates the activity of PDE1A by chemical inhibition.
  Evidence (PMID 22014080; Homo sapiens): Until now, very few inhibitors of PDE1 were available for evaluating the contribution of PDE1 in tissue and cell function. Vinpocetine (Ahn et al., 1989) and 8-methoxymethyl-IBMX (Ahn et al., 1997) are common PDE1 inhibitors.
- 3-isobutyl-1-methyl-7H-xanthine (small molecule) down-regulates the activity of PDE1B by chemical inhibition.
  Evidence (PMID 22014080; Homo sapiens): Until now, very few inhibitors of PDE1 were available for evaluating the contribution of PDE1 in tissue and cell function. Vinpocetine (Ahn et al., 1989) and 8-methoxymethyl-IBMX (Ahn et al., 1997) are common PDE1 inhibitors.
- 3-isobutyl-1-methyl-7H-xanthine (small molecule) up-regulates PPARG (indirect).
  Evidence (PMID 11279134; Homo sapiens): The differentiation of 3t3-l1 preadipocytes is regulated in part by a cascade of transcriptional events involving activation of the ccaat/enhancer-binding proteins (c/ebps) and peroxisome proliferator-activated receptor gamma (ppargamma) by dexamethasone (dex), 3-isobutyl-1-methylxanthine (mix), and insulin
- rosiglitazone (chemical) up-regulates the activity of PPARG by chemical activation.
  Evidence (PMID 7768881; Chlorocebus aethiops): An antidiabetic thiazolidinedione is a high affinity ligand for peroxisome proliferator-activated receptor gamma (PPAR gamma)
- INS (Insulin) increases the expression of PPARG by transcriptional regulation (indirect).
  Evidence (PMID 11279134; Mus musculus, 3T3-L1 cell): The differentiation of 3t3-l1 preadipocytes is regulated in part by a cascade of transcriptional events involving activation of the ccaat/enhancer-binding proteins (c/ebps) and peroxisome proliferator-activated receptor gamma (ppargamma) by dexamethasone (dex), 3-isobutyl-1-methylxanthine (mix), and insulin
- INS up-regulates the activity of INSR by binding.
  Evidence (PMID 16956584; Cricetulus griseus): Insulin binds to the alpha subunit of the insulin receptor (IR) on the cell surface.
  Evidence (PMID 2550426; Homo sapiens): Our previous studies indicated that amino acid residues 240-250 in the cysteine-rich region of the human insulin receptor alpha-subunit constitute a site in which insulin binds.
- INS up-regulates AKT (protein family) (indirect).
  Evidence (PMID 12530968; Mus musculus): The forkhead transcription factor foxo1 is regulated by insulin via akt-dependent phosphorylation and nuclear exclusion.
- INS up-regulates CEBPB (indirect).
  Evidence (PMID 11279134; Mus musculus, 3T3-L1 cell): The differentiation of 3t3-l1 preadipocytes is regulated in part by a cascade of transcriptional events involving activation of the ccaat/enhancer-binding proteins (c/ebps) and peroxisome proliferator-activated receptor gamma (ppargamma) by dexamethasone (dex), 3-isobutyl-1-methylxanthine (mix), and insulin
- INS down-regulates the activity of FOXO1 (indirect).
  Evidence (PMID 10358076; Homo sapiens): Insulin disrupts irs-dependent transactivation by fkhr, and phosphorylation of ser-256 by pkb is necessary and sufficient to mediate this effect.
- INS down-regulates GATA2 (indirect).
  Evidence (PMID 15837948; Homo sapiens, monocyte): We show that insulin induces gata2 phosphorylation on serine 401 in a pi-3k/akt-dependent manner. Insulin-dependent phosphorylation of serine 401 impairs gata2 translocation to the nucleus and its dna binding activity
- ADCY1 (Adenylate cyclase type 1) up-regulates 3',5'-cyclic AMP (small molecule) by chemical modification.
  Evidence (PMID 17251915; Homo sapiens): Typically Gas stimulates adenylyl cyclase and increases levels of cyclic amp (camp), whereas galfai inhibits adenylyl cyclase and lowers camp levels, and members of the galfaq family bind to and activate phospholipase c (plc), which cleaves phosphatidylinositol bisphosphate (pip2) into diacylglycerol and inositol triphosphate (ip3). The gbeta subunits and ggamma subunits function as a dimer to activate many molecules, including phospholipases, ion channels and lipid kinases.
  Evidence (PMID 22863277; Homo sapiens): To further explore the role of camp signaling in the hippo pathway, we treated cells with forskolin, an activator of adenylyl cyclase that results in cAMP production.
- ADCY1 up-regulates the activity of PRKACA (indirect).
  Evidence (PMID 27065076; Homo sapiens): Adenylate cyclases (AC) produce cAMP from adenosin-tri-phosphate (ATP). High levels of cytosolic cAMP lead to activation of protein kinase A (PKA)
- ADCY1 up-regulates the quantity of 3',5'-cyclic AMP (small molecule) by chemical modification.
  Evidence (PMID 15385642; Homo sapiens): Adenylyl cyclases (AC), a family of enzymes that catalyze the synthesis of cyclic AMP, are critical regulators of cellular functions.
- 3',5'-cyclic AMP (small molecule) up-regulates PRKACA by chemical activation.
  Evidence (PMID 22863277; Homo sapiens, HEK-293 cell): The cAMP signaling cascade can activate protein kinase a (PKA)
  Evidence (PMID 16293724; Homo sapiens): Pge2 receptors are coupled to the G protein Gs, which causes accumulation of cyclic adenosine monophosphate (cAMP) and activates protein kinase a (PKA), we confirmed that PGE2 treatment or transfection of cells with the active catalytic subunit of PKA also stimulated the activity of a cAMP-responsive-element driven reporter gene (CRE-luc).
- NR3C1 (Glucocorticoid receptor) up-regulates the quantity of PPARG by transcriptional regulation (indirect).
  Evidence (PMID 8754811; Mus musculus, 3T3-L1 cell): Induction of peroxisome proliferator-activated receptor gamma during the conversion of 3T3 fibroblasts into adipocytes is mediated by C/EBPbeta, C/EBPdelta, and glucocorticoids. The dose of DEX required to promote maximal expression of PPARg mRNA is approximately 10 nM, which is within the range of the Kd for the association of DEX with the glucocorticoid receptor in 3T3-L1 cells.
- NR3C1 up-regulates the activity of CEBPB by binding.
  Evidence (PMID 9428795; Rattus norvegicus): We have shown that one of the functions of the GR to activate transcription of the AGP gene is to recruit C/EBPbeta and to maintain it bound at its target DNA sequences (SRU)
  Evidence (PMID 11279134; Mus musculus, 3T3-L1 cell): The differentiation of 3T3-L1 preadipocytes is regulated in part by a cascade of transcriptional events involving activation of the CCAAT/enhancer-binding proteins (C/EBPs) and peroxisome proliferator-activated receptor gamma (PPARgamma) by dexamethasone (DEX), 3-isobutyl-1-methylxanthine (MIX), and insulin
- NR3C1 increases the expression of PPARG by transcriptional regulation (indirect).
  Evidence (PMID 11279134; Mus musculus, 3T3-L1 cell): The differentiation of 3T3-L1 preadipocytes is regulated in part by a cascade of transcriptional events involving activation of the CCAAT/enhancer-binding proteins (C/EBPs) and peroxisome proliferator-activated receptor gamma (PPARgamma) by dexamethasone (DEX), 3-isobutyl-1-methylxanthine (MIX), and insulin
  Evidence (PMID 27777311; Mus musculus, preadipocyte cell line): We observed GR binding on or near Cebpβ, Cebpδ, Klf5, Klf9, Cebpα, and Pparγ gene loci at 4 h but not at 0 h of adipogenesis. Thus, at least one of the mechanisms by which GR promotes adipogenesis in culture is by directly activating the expression of multiple adipogenic TFs.
  Evidence (PMID 10649448; Mus musculus, 3T3-L1 cell): The dose of DEX required to promote maximal expression of PPARg mRNA is approximately 10 nM, which is within the range of the Kd for the association of DEX with the glucocorticoid receptor in 3T3-L1 cells
- NR3C1 increases the expression of CEBPB by transcriptional regulation (indirect).
  Evidence (PMID 27777311; Mus musculus, preadipocyte cell line): We show that in addition, DEX-bound GR directly promotes the expression of adipogenic TFs, including C/EBPβ, Klf5, Klf9, and C/EBPα.
- NR3C1 up-regulates HDAC1 by binding.
  Evidence (PMID 18762022; Rattus norvegicus): The GR directly interferes with Hes1 promoter activity, triggering the recruitment of histone deacetylase (HDAC) activities to the Hes1 gene
- INSR (Insulin receptor) up-regulates the activity of INSR by phosphorylation at Tyr1190 (DIYETDYyRKGGKGL), Tyr1361 (SYEEHIPyTHMNGGK), Tyr1185 (FGMTRDIyETDYYRK), Tyr1189 (RDIYETDyYRKGGKG), Tyr992 (DGPLGPLyASSNPEY), Tyr1355 (SLGFKRSyEEHIPYT), Tyr999 (YASSNPEyLSASDVF), Tyr1011 (DVFPCSVyVPDEWEV).
  Evidence (PMID 2449432; in vitro): We identified the major autophosphorylation sites in the insulin receptor and correlated their phosphorylation with the phosphotransferase activity of the receptor on synthetic peptides. We conclude that 1) autophosphorylation of the insulin receptor begins by phosphorylation of Tyr-1146 and either Tyr-1150 or Tyr-1151;
  Evidence (PMID 3166375; in vitro): This approach revealed that insulin stimulates autophosphorylation of the insulin-receptor beta-subunit in vitro on at least seven tyrosine residues distributed among three distinct domainsAt least two further tyrosine residues appeared to be phosphorylated after those in domains 2 and 3. These residues probably residue within a domain lying in close proximity to the inner face of the plasma membrane containing tyrosines 953, 960 and 972
- INSR up-regulates the activity of PI3K (complex) by phosphorylation at Tyr607 (NENTEDQySLVEDDE), Tyr368 (STKMHGDyTLTLRKG), Tyr580 (LRKTRDQyLMWLTQK).
  Evidence (PMID 8385099; Chlorocebus aethiops, COS-7 cell): The alpha-type 85-kDa subunit of phosphatidylinositol 3-kinase is phosphorylated at tyrosines 368, 580, and 607 by the insulin receptor.
- PRKACA (cAMP-dependent protein kinase catalytic subunit alpha) up-regulates the activity of PPARG (indirect).
  Evidence (PMID 20638365; Mus musculus, 3T3-L1 cell): Here we showed that cAMP-induced activation of protein kinase A (PKA) and Akt is essential for the transcriptional activation of PPAR-gamma
- PRKACA up-regulates the activity of CREB1 by phosphorylation at Ser119 (EILSRRPsYRKILND).
  Evidence (PMID 8336722; Rattus norvegicus, PC-12 cell): The degree of CREB phosphorylation, assessed with antiserum specific for CREB phosphorylated at Ser-133, correlated with the amount of PKA liberated. The time course of phosphorylation closely paralleled the nuclear entry of the catalytic subun
  Evidence (PMID 15568017; Mus musculus, embryonic cell line): Using a combination of in vitro explant assays, mutant analysis and gene delivery into mouse embryos cultured ex vivo, we demonstrate that adenylyl cyclase signalling via PKA and its target transcription factor CREB are required for WNT-directed myogenic gene expression.
  Evidence (PMID 21902831; Homo sapiens, skeletal muscle): Phosphorylation of CREB by PKA allows it to initiate the transcription of genes that contain a CRE element, two of which are PAX3 and MYF5.
  Evidence (PMID 15568017; Mus musculus, myotome): We demonstrate that adenylyl cyclase signalling via PKA and its target transcription factor CREB are required for Wnt-directed myogenic gene expression.
- PRKACA up-regulates NfKb-p65/p50 (complex) by phosphorylation.
  Evidence (PMID 17959673; Homo sapiens): In this study, we demonstrate that the phosphorylation of p50 and p65 by the catalytic subunit of protein kinase a (pkac) is essential for nf-kappab dna binding and transactivation activity. treatment with h89 and knockdown of pkac in cells led to the inhibition of phosphorylation at p50 ser(337) and p65 ser(276) and loss of dna binding by nf-kappab.
  Evidence (PMID 9660950; Homo sapiens): The transcriptional activity of nf-kappa b is stimulated upon phosphorylation of its p65 subunit on serine 276 by protein kinase a (pka).
- CEBPB (CCAAT/enhancer-binding protein beta) up-regulates the quantity of PPARG by transcriptional regulation.
  Evidence (PMID 16431920; Mus musculus): These data suggest that c/CEBP beta activates a single unified pathway of adipogenesis involving its stimulation of PPARgamma expression, which then activates C/EBP alpha expression by dislodging HDAC1 from the promoter for degradation in the proteasome
  Evidence (PMID 7557387; Mus musculus): Induction of C/EBP beta DNA-binding activity in NIH-3T3 beta 2 cells exposed to dexamethasone in the presence of insulin and fetal bovine serum activates the expression of an adipocyte-specific nuclear hormone receptor, PPAR gamma, that stimulates the conversion of these fibroblasts into committed preadipocytes
- CEBPB up-regulates Adipogenesis (phenotype) (indirect).
  Evidence (PMID 11884404): Overexpression and ribozyme-mediated targeting of transcriptional coactivators CREB-binding protein and p300 revealed their indispensable roles in adipocyte differentiation through the regulation of peroxisome proliferator-activated receptor gamma.
  Evidence (PMID 25451943; Mus musculus, 3T3-L1 cell): Adipogenesis is controlled by a transcriptional cascade composed of a large number of transcriptional factors, among which CCAAT/enhancer-binding protein (C/EBP) β plays an essential role.
- GATA2 (Endothelial transcription factor GATA-2) down-regulates the activity of PPARG.
  Evidence (PMID 20510530; Homo sapiens): GATA2 interacts directly with PPARG and C/EBP a , which may deplete PPARG involved in the promotion of adipogenesis
- GATA2 increases the expression of GATA2 by transcriptional regulation (indirect).
  Evidence (PMID 27545880; Homo sapiens): GATA-2 phosphorylation facilitates GATA-2 chromatin occupancy at GATA-2 target genes. GATA-2 stimulates GATA2 transcription through positive autoregulation
- GATA2 down-regulates the quantity of PPARG by transcriptional regulation.
  Evidence (PMID 19772889; Homo sapiens): These findings indicate that fatty marrow replacement in AA patients can be explained by downregulation of GATA-2 and overexpression of PPARgamma in MSCs. Decreased expression of GATA-2 might be responsible for the pathogenesis and development of the clinical features of the disease.
- GATA2 down-regulates Adipogenesis (phenotype) (indirect).
  Evidence (PMID 11021798; Mus musculus): Constitutive gata-2 and gata-3 expression suppressed adipocyte differentiation and trapped cells at the preadipocyte stage.
- PPARG (Peroxisome proliferator-activated receptor gamma) represses the expression of NfKb-p65/p50 (complex) (indirect).
  Evidence (PMID 17681149; Homo sapiens, macrophage): Transcriptional repression of inflammatory response genes occurs by negative interference of PPARg with the nuclear factor kB (NF-kB), signal transducer and activator of transcription (STAT), and activating protein 1 (AP-1) signaling pathways
- PPARG up-regulates Adipogenesis (phenotype) (indirect).
  Evidence (PMID 16150867; Mus musculus): Adipocyte differentiation is regulated largely through the actions of the peroxisome proliferator-activated receptor (PPAR) gamma nuclear receptor
- PPARG down-regulates HDAC1 by relocalization.
  Evidence (PMID 16431920; Homo sapiens): These data suggest that c/ebp beta activates a single unified pathway of adipogenesis involving its stimulation of ppargamma expression, which then activates c/ebp alpha expression by dislodging hdac1 from the promoter for degradation in the proteasome
- PDE1A (Dual specificity calcium/calmodulin-dependent 3',5'-cyclic nucleotide phosphodiesterase 1A) down-regulates the quantity of 3',5'-cyclic AMP (small molecule) by chemical modification.
  Evidence (PMID 22014080; Homo sapiens): PDE1A and PDE1B preferentially hydrolyse cGMP, whereas PDE1C hydrolyses cAMP and cGMP with similar Km values
- FOXO1 (Forkhead box protein O1) represses the expression of PPARG by transcriptional regulation (indirect).
  Evidence (PMID 16670091; Rattus norvegicus): FOXO1 coexpression dose-dependently repressed transcription from either the PPARgamma 1 or PPARgamma2 promoter reporter by 65%, whereas insulin (100 nm, 20-24 h) either partially or completely reversed this effect.
- FOXO1 down-regulates Adipogenesis (phenotype) (indirect).
  Evidence (PMID 12530968; Mus musculus): The present data provide a direct link between insulin signaling through Irs _ PI 3-kinase _ Akt and adipogenesis through Foxo1 phosphorylation. Inhibition of Foxo1 via phosphorylation appears to be required during the clonal expansion phase, and our data show that unrestrained Foxo1 activity prevents terminal differentiation.
  Evidence (PMID 12530968; Mus musculus): Constitutively active Foxo1 prevents the differentiation of preadipocytes, while dominant-negative Foxo1 restores adipocyte differentiation of fibroblasts from insulin receptor-deficient mice.
  Evidence (PMID 18423396; Mus musculus): Akt1/Pkb-alpha was found to be the major regulator of phosphorylation and nuclear export of Foxo1, whose presence in the nucleus strongly attenuates adipocyte differentiation.
- PDE1C (Dual specificity calcium/calmodulin-dependent 3',5'-cyclic nucleotide phosphodiesterase 1C) down-regulates the quantity of 3',5'-cyclic AMP (small molecule) by chemical modification.
  Evidence (PMID 22014080; Homo sapiens): PDE1A and PDE1B preferentially hydrolyse cGMP, whereas PDE1C hydrolyses cAMP and cGMP with similar Km values
- AKT (protein family: AKT1, AKT2, AKT3) down-regulates the activity of FOXO1 by phosphorylation at Thr24 (LPRPRSCtWPLPRPE), Ser319 (TFRPRTSsNASTISG), Ser256 (SPRRRAAsMDNNSKF).
  Evidence (PMID 21440011; Homo sapiens): Phosphorylation of FoxOs by Akt inhibits transcriptional functions of FoxOs and contributes to cell survival, growth and proliferation.The PI3K/Akt signaling regulates cell proliferation and survival in part by phosphorylating FoxOs to promote their interaction with 14-3-3 protein that results in nuclear exclusion and eventual ubiquitin proteasome pathway (UPP)-dependent degradation of FoxOs
  Evidence (PMID 21798082; Homo sapiens): Akt inactivates protein degradation by phosphorylating and thus repressing the transcription factors of the foxo family, and stimulates protein synthesis via the mammalian target of rapamycin (mtor) and glycogen synthase kinase 3b (gsk3b).
  Evidence (PMID 18423396; Mus musculus, MEF cell): Akt1/PKBalpha was found to be the major regulator of phosphorylation and nuclear export of FoxO1, whose presence in the nucleus strongly attenuates adipocyte differentiation
  Evidence (PMID 10377430; in vitro, CV-1 cell): Here we show that the activation of phosphatidylinositol 3 (PI3) kinase by extracellular growth factors induces phosphorylation, nuclear export, and transcriptional inactivation of FKHR1, a member of the FKHR subclass of the forkhead family of transcription factors. Protein kinase B (PKB)/Akt, a key mediator of PI3 kinase signal transduction, phosphorylated recombinant FKHR1 in vitro at threonine-24 and serine-253. Mutants FKHR1(T24A), FKHR1(S253A), and FKHR1(T24A/S253A) were resistant to both PKB/Akt-mediated phosphorylation and PI3 kinase-stimulated nuclear export.
  Evidence (PMID 11237865; Homo sapiens): The transcription factor, forkhead in rhabdomyosarcoma (fkhr), is phosphorylated at three amino acid residues (thr-24, ser-256 and ser-319) by protein kinase b (pkb)alpha.Fkhr (forkhead in rhabdomyosarcoma), afx (all1 fused gene from chromosome x) and fkhrl1 (fkhr-like 1) are phosphorylated directly by pkb in cells, preventing them from stimulating gene transcription and leading to their exit from the nucleus
  Evidence (PMID 10377430; in vitro, CV-1 cell): Here we show that the activation of phosphatidylinositol 3 (PI3) kinase by extracellular growth factors induces phosphorylation, nuclear export, and transcriptional inactivation of FKHR1, a member of the FKHR subclass of the forkhead family of transcription factors. Protein kinase B (PKB)/Akt, a key mediator of PI3 kinase signal transduction, phosphorylated recombinant FKHR1 in vitro at threonine-24 and serine-253. Mutants FKHR1(T24A), FKHR1(S253A), and FKHR1(T24A/S253A) were resistant to both PKB/Akt-mediated phosphorylation and PI3 kinase-stimulated nuclear export. These results indicate that phosphorylation by PKB/Akt negatively regulates FKHR1 by promoting export from the nucleus.
  Evidence (PMID 30519351; Homo sapiens, PANC-1 cell): The results showed that TNC induced the cytoplasmic translocation of pFOXO1 via regulation of AKT activation. As shown in Fig. 3C, stimulation of PANC-1 cells with exogenous TNC markedly increased the phosphorylation of AKT and FOXO1. Our study showed that pFOXO1 translocates from the nucleus to the cell cytoplasm after exogenous TNC treatment, which indicates that its transcriptional activity was inhibited.
- AKT (protein family) down-regulates NR3C1 by phosphorylation at Ser134 (ANLNRSTsVPENPKS).
  Evidence (PMID 24291004; Homo sapiens, acute lymphoblastic leukemia cell): Akt1 impairs glucocorticoid-induced gene expression by direct phosphorylation of nr3c1 at position s134 and blocking glucocorticoid-induced nr3c1 translocation to the nucleus
- AKT (protein family) down-regulates FOXO1 by relocalization.
  Evidence (PMID 18423396; Mus musculus, MEF cell): Akt1/PKBalpha was found to be the major regulator of phosphorylation and nuclear export of FoxO1, whose presence in the nucleus strongly attenuates adipocyte differentiation
- AKT (protein family) down-regulates the activity of GATA2 by phosphorylation at Ser401 (QTRNRKMsNKSKKSK).
  Evidence (PMID 15837948; Homo sapiens, monocyte; PI-3K/Akt-dependent manner.): We show that insulin induces gata2 phosphorylation on serine 401 in a pi-3k/akt-dependent manner. Insulin-dependent phosphorylation of serine 401 impairs gata2 translocation to the nucleus and its dna binding activity
- AKT (protein family) up-regulates PRKACA (indirect).
  Evidence (PMID 16537363; Homo sapiens, neuron): Indicating that akt positively regulates shh signaling by controlling pka-mediated gli inactivation.
- AKT (protein family) down-regulates the activity of FOXA2 by phosphorylation at Thr156 (KTYRRSYtHAKPPYS).
  Evidence (PMID 14500912; Homo sapiens): Foxa-2 physically interacts with Akt, a key mediator of the phosphatidylinositol 3-kinase pathway and is phosphorylated at a single conserved site (T156) that is absent in Foxa-1 and Foxa-3 proteins. This Akt phosphorylation site in Foxa-2 is highly conserved from mammals to insects. Mutant Foxa-2T156A is resistant to Akt-mediated phosphorylation, nuclear exclusion, and transcriptional inactivation of Foxa-2-regulated gene expression.
- AKT (protein family) down-regulates FOXA2 by phosphorylation.
  Evidence (PMID 14500912; Homo sapiens): Foxa-2 physically interacts with Akt, a key mediator of the phosphatidylinositol 3-kinase pathway and is phosphorylated at a single conserved site (T156) that is absent in Foxa-1 and Foxa-3 proteins. This Akt phosphorylation site in Foxa-2 is highly conserved from mammals to insects. Mutant Foxa-2T156A is resistant to Akt-mediated phosphorylation, nuclear exclusion, and transcriptional inactivation of Foxa-2-regulated gene expression.
- AKT (protein family) up-regulates the activity of CREB1 by phosphorylation at Ser119 (EILSRRPsYRKILND).
  Evidence (PMID 9829964; Homo sapiens): The nuclear factor CREB stimulates the expression of cellular genes following its protein kinase A-mediated phosphorylation at Ser-133. Ser-133 phosphorylation, in turn, activates target gene expression by promoting recruitment of the co-activator CBP.  When overexpressed in serum-stimulated cells, Akt/PKB potently induced Ser-133 phosphorylation of CREB and promoted recruitment of CBP.
  Evidence (PMID 9829964; Homo sapiens, HEK-293 cell): When overexpressed in serum-stimulated cells, Akt/PKB potently induced Ser-133 phosphorylation of CREB and promoted recruitment of CBP. Correspondingly, Akt/PKB stimulated target gene expression via CREB in a phospho(Ser-133)-dependent manner.
- CREB1 (Cyclic AMP-responsive element-binding protein 1) increases the expression of CEBPB by transcriptional regulation (indirect).
  Evidence (PMID 14593102; Mus musculus, MEF cell): Expression of constitutively active CREB strongly activated C/EBPbeta promoter-reporter genes, induced expression of endogenous C/EBPbeta, and caused adipogenesis in the absence of the hormonal inducers normally required
- CREB1 increases the expression of HES1 by transcriptional regulation (indirect).
  Evidence (PMID 14614508; Mus musculus, liver): HES-1 is a direct CREB target in vivo.
- HDAC1 (Histone deacetylase 1) down-regulates NfKb-p65/p50 (complex) by binding.
  Evidence (PMID 17183360; Homo sapiens): Phosphorylation at thr505 by the chk1 inhibits rela transactivation and results in its increased association with hdac1.
- HDAC1 down-regulates the quantity of HES1 by transcriptional regulation (indirect).
  Evidence (PMID 18762022; Mus musculus): These data suggest that the GR recruits cellular HDAC activities to the Hes1 promoter, thereby conferring transcriptional repression in response to GC signaling.
- FOXA2 (Hepatocyte nuclear factor 3-beta) increases the expression of DLK1 by transcriptional regulation.
  Evidence (PMID 12865419; Mus musculus): Taken together, these data suggest that Foxa-2 is a direct transcriptional activator of the Pref-1 gene.
- NfKb-p65/p50 (complex: NFKB1, RELA) up-regulates the quantity of HES1 by transcriptional regulation (indirect).
  Evidence (PMID 24300895; Homo sapiens, U2-OS cell): These data indicate that basal NFκB activity at the conserved +26/+34 site of the HES1 gene promotes its expression, and that glucocorticoids can silence HES1 by inhibiting this activity.
- PI3K (complex: PIK3R1, PIK3CA) up-regulates the activity of AKT (protein family) (indirect).
  Evidence (PMID 19573809; Homo sapiens, breast cancer cell): However, here we show through phosphoprotein profiling and functional genomic studies that many PIK3CA mutant cancer cell lines and human breast tumors exhibit only minimal AKT activation and a diminished reliance on AKT for anchorage-independent growth
  Evidence (PMID 12167717; Homo sapiens): PKB induction requires phosphorylation of two critical residues, threonine 308 in the activation loop and serine 473 near the carboxyl terminus. Membrane localization of PKB was found to be a primary determinant of serine 473 phosphorylation. PI3K activity was equally important for promoting phosphorylation of serine 473,
- PI3K (complex) up-regulates the activity of AKT (protein family) by phosphorylation.
  Evidence (PMID 15526160; Homo sapiens): C-Kit promotes survival via PI3-kinase-dependent activation of Akt and phosphorylation of Bad, a pro-apoptotic molecule, at S136 in vivo.
- PI3K (complex) up-regulates the quantity of PIP3 (small molecule) by chemical modification.
  Evidence (PMID 24647478; Homo sapiens): Stimulation of tyrosine kinase receptors initiates a signaling cascade that activates pi3k. Activated pi3k uses pip2 to generate pip3, 24647478
  Evidence (PMID 12040186; Homo sapiens): The activated PI3K converts the plasma membrane lipid phosphatidylinositol-4,5-bisphosphate [PI(4,5)P2] to phosphatidylinositol-3,4,5-trisphosphate [PI(3,4,5)P3].
- PI3K (complex) up-regulates the quantity of PIP3 (small molecule).
  Evidence (PMID 21798082; Homo sapiens): Phosphorylated irs then acts as docking site to recruit and activate phosphatidylinositol-3-kinase (pi3k) which phosphorylates membrane phospholipids, generating phosphoinositide-3,4,5-triphosphate (pip3) from phosphoinositide-4,5-biphosphate. (pip2).
- PIP3 (small molecule) up-regulates the activity of AKT (protein family) by relocalization.
  Evidence (PMID 23633519; Homo sapiens, prostate gland cancer cell): Akt is a serine-threonine protein kinase that plays important roles in cell growth, proliferation and apoptosis. It is activated after binding to phosphatidylinositol phosphates pips) with phosphate groups at positions 3,4 and 3,4,5 on the inositol ring.
  Evidence (PMID 23119004; Homo sapiens): Binding of IGF to IGF-1R activates PI3K to generate PIP3 which in turn recruits and activates proteins that contain a pleckstrin homology ph) domain, including AKT and PDK1.
- PIP3 (small molecule) up-regulates AKT (protein family) by relocalization.
  Evidence (PMID 8645147; Rattus norvegicus): Activated hyperphosphorylated Akt-1 bound to Ptd Ins(3,4,5)P3 -containing vesicles in a similar manner to the inactive dephosphorylated enzyme
- PIP3 (small molecule) up-regulates the activity of PDPK1 by chemical activation.
  Evidence (PMID 9094314; in vitro): We tested the kinase in the presence of several inositol phospholipids and found that only low micromolar concentrations of the D enantiomers of either phosphatidylinositol 3,4,5-triphosphate (PtdIns(3,4,5)P3) or PtdIns(3,4)P2 were effective in potently activating the kinase, which has been named PtdIns(3,4,5)P3-dependent protein kinase-1 (PDK1)
  Evidence (PMID 19951971; Homo sapiens): PIP3 recruits PDK1 and AKT to the plasma membrane, where PDK1 phosphorylates AKT on Thr308 in the activation loop of the kinase domain.
- PIP3 (small molecule) up-regulates the activity of PDPK1 by relocalization.
  Evidence (PMID 21798082; Homo sapiens): Pip3 acts in turn as a docking site for two kinases, phosphoinositide-dependent kinase 1 (PDK1) and AKT, and the subsequent phosphorylation of AKT at serine 308 by PDK1, leading to AKT activation.
  Evidence (PMID 9637919; Chlorocebus aethiops): In response to PDGF, binding of ptdlns (3,4,5)p3 and/or ptdlns(3,4)p2 to the PH domain of PDK-1 causes its translocation to the plasma membrane where it co-localises with PKB, significantly contributing to the scale of PKB activation.
- DLK1 (Protein delta homolog 1) down-regulates Adipogenesis (phenotype) (indirect).
  Evidence (PMID 8500166; Mus musculus): This indicates that pref-1 functions as a negative regulator of adipocyte differentiation, possibly in a manner analogous to EGF-like proteins that govern cell fate decisions in invertebrates.
  Evidence (PMID 22640926; Homo sapiens): We conclude that DLK1(PREF1) is well expressed in human ASC and acts as a negative regulator of adipogenesis.
- HES1 (Transcription factor HES-1) represses the expression of NR3C1 by transcriptional regulation.
  Evidence (PMID 19129776; Homo sapiens): HES1 binding to the promoter of the NC3C1 gene inhibits its expression and results in insufficient production of the encoded glucocorticoid receptor- rendering these cells resistant to treatment with dexamethasone
- HES1 represses the expression of PPARG by transcriptional regulation.
  Evidence (PMID 14614508; Homo sapiens, liver): CREB inhibits hepatic PPAR-gamma expression in the fasted state by stimulating the expression of the Hairy Enhancer of Split (HES-1) gene, a transcriptional repressor that is shown here to be a mediator of fasting lipid metabolism in vivo
  Evidence (PMID 14614508; Homo sapiens, Hep-G2 cell): Overexpression of HES-1 fully repressed PPAR-g even in the presence of the ACREB inhibitor, showing that HES-1 acts downstream of CREB
- HES1 down-regulates the activity of NR3C1.
  Evidence (PMID 24300895; Homo sapiens, U2-OS cell): Altering the expression of HES1 did not obviously affect GR abundance (Figure 3A). However, genome-wide microarrays revealed that overexpression of HES1 resulted in inhibition of GR-mediated changes in the glucocorticoid regulated transcriptome, as compared to non-overexpressing controls
- HES1 down-regulates Adipogenesis (phenotype) (indirect).
  Evidence (PMID 16282371; Mus musculus, 3T3-L1 cell): Notch signaling blocks differentiation of 3T3-L1 preadipocytes, and this can be mimicked by constitutive expression of the Notch target gene Hes-1
- PDPK1 (3-phosphoinositide-dependent protein kinase 1) up-regulates the activity of AKT (protein family) by phosphorylation at Thr308 (KDGATMKtFCGTPEY).
  Evidence (PMID 15718470; Homo sapiens): Akt/PKB activation requires the phosphorylation of Thr308 in the activation loop by the phosphoinositide-dependent kinase 1 (PDK1) and Ser473 within the carboxyl-terminal hydrophobic motif by an unknown kinase.
  Evidence (PMID 15743829; Homo sapiens): 3-phosphoinositide-dependent kinase 1 (PDK1) phosphorylates the activation loop of a number of protein serine/threonine kinases of the AGC kinase superfamily, including protein kinase B (PKB; also called Akt),
  Evidence (PMID 10226025; Rattus norvegicus, brain): Protein kinase B (PKB) is activated by phosphorylation of Thr308 and of Ser473. Thr308 is phosphorylated by the 3-phosphoinositide-dependent protein kinase-1 (PDK1) but the identity of the kinase that phosphorylates Ser473 (provisionally termed PDK2) is unknown.
  Evidence (PMID 9512493; Homo sapiens, muscle, skeletal muscle, myotube): The activation of PKBbeta and PKBamma by PDK11 was accompanied by the phosphorylation of the residues equivalent to Thr308 in PKBalpha, namely Thr309 (PKBbeta) and Thr305 (PKBgamma)
  Evidence (PMID 12808134; Mus musculus): Akt1 and akt2 are phosphorylated and activated by the protein kinase pdk1 at thr-308 or thr-309, respectively, in the activation t-loop, and further activation occurs through phosphorylation at ser-473 or ser-474, respectively. In this paper, we demonstrate that this is indeed the case, and report the purification and initial characterization of a 3 phosphoinositide-dependent protein kinase, pdk1, which activates pkb by phosphorylating it at thr308. Akt is directly phosphorylated and activated by pdk1. Akt/pkb activation requires the phosphorylation of thr308 in the activation loop by the phosphoinositide-dependent kinase 1 (pdk1).
- PDPK1 up-regulates AKT (protein family) by phosphorylation.
  Evidence (PMID 21798082; Homo sapiens): Positive feedback involves mtorc2, which phosphorylates akt at serine 473, a phosphorylation required for maximum activation of akt in addition to phosphorylation at threonine 308 by pdk1.
- PDPK1 destabilizes PDPK1 by phosphorylation at Ser241 (SKQARANsFVGTAQY).
  Evidence (PMID 12177059; in vitro): PDK1 kinase activity is negatively regulated by binding to 14-3-3 through the PDK1 autophosphorylation site Ser-241. PDK1 binds to 14-3-3 in vivo and in vitro through the residues surrounding the autophosphorylation site Ser-241 and that the association is achieved only when Ser-241 has been phosphorylated
- PDPK1 up-regulates the activity of PDPK1 by phosphorylation at Ser241 (SKQARANsFVGTAQY).
  Evidence (PMID 11481331; Homo sapiens): In terms of the modulation of PDK1 activity by reversible phosphorylation, five pS sites have been identified on PDK1 in vivo, but only one of these sites, Ser-241 in the activation loop of PDK1, is essential for activity. It seems likely that PDK1 autophosphorylates itself on this residue.
  Evidence (PMID 10455013; Homo sapiens): Pdk1 is itself phosphorylated in vivo and whether phosphorylation plays a role in regulating its activity/ phosphorylation of ser-241 is essential for the activity of 3-phosphoinositide-dependent protein kinase-1
- PDPK1 acts, with unknown effect, on PDPK1 by phosphorylation at Ser410 (GLPQRSGsNIEQYIH), Ser25 (VVLCSCPsPSMVRTQ), Ser396 (SSSSSSHsLSASDTG), Ser393 (MQVSSSSsSHSLSAS).
  Evidence (PMID 10455013; Homo sapiens): 3-phosphoinositide-dependent protein kinase-1 (pdk1) expressed in unstimulated 293 cells was phosphorylated at ser-25, ser-241, ser-393, ser-396 and ser-410 and the level of phosphorylation of each site was unaffected by stimulation with insulin-like growth factor-1. Mutation of ser-241 to ala abolished pdk1 activity, whereas mutation of the other phosphorylation sites individually to ala did not affect pdk1 activity

Genes: ADCY1, AKT1, AKT2, AKT3, CEBPB, CREB1, DLK1, FOXA2, FOXO1, GATA2, HDAC1, HES1, INS, INSR, NFKB1, NR3C1, PDE1A, PDE1B, PDE1C, PDPK1, PIK3CA, PIK3R1, PPARG, PRKACA, RELA

Pathway: Pericyte: In vitro induction of adipogenesis
SIGNOR pathway: SIGNOR-PIVIOA

This pathway consists of the integration of three pathways: "insulin receptor (INSR)", "glucocorticoids" and "IBMX/rosiglitazone". It focuses on the causal relations occurring between the canonical inducers of adipogenesis used in in-vitro experiments. This pathway integrates and compares data from experiments performed on primary cells or with non-canonical stimuli.